Soman
Cavia porcellus, Comparative Toxicogenomics Database, MeSH D012999

Soman results in decreased activity of protein:
- ACHE (PMID 20433814)
- BCHE (PMID 21329748)

Interactions in context:
- [Galantamine results in decreased activity of ACHE protein] which results in decreased susceptibility to Soman (PMID 16914529)
- Physostigmine inhibits the reaction [Soman results in decreased activity of ACHE protein] (PMID 21414391)
- Pyridostigmine Bromide inhibits the reaction [Soman results in decreased activity of ACHE protein] (PMID 21414391)

Effects on cell and tissue processes:
- diethylcholine inhibits the reaction [Soman affects muscle contraction], in Diaphragm (PMID 31830555)
- monoethylcholine inhibits the reaction [Soman affects muscle contraction], in Diaphragm (PMID 31830555)
- Soman affects muscle contraction, in Diaphragm (PMID 31830555)
